MNXR159054: Acetyl CoA C acyltransferase 3 oxo 6 acetylthiohexanoyl CoA

Reaction: 3 Oxo 6 acetylthiohexanoyl CoA + CoA = 4 Acetylthiobutanoyl CoA + acetyl-CoA
Not balanced or not checked.
Compounds:
- 3 Oxo 6 acetylthiohexanoyl CoA (MNXM1091860; biggM:3o6athcoa)
- CoA (MNXM727276; chebi:57287), C21H32N7O16P3S, charge -4, SMILES CC(C)(COP(=O)([O-])OP(=O)([O-])OC[C@H]1O[C@@H](N2C=NC3=C2N=CN=C3N)[C@H](O)[C@@H]1OP(=O)([O-])[O-])[C@@H](O)C(=O)NCCC(=O)NCCS
- 4 Acetylthiobutanoyl CoA (MNXM1091952; biggM:4atbcoa)
- acetyl-CoA (MNXM1104266; chebi:57288), C23H34N7O17P3S, charge -4, SMILES CC(=O)SCCNC(=O)CCNC(=O)[C@H](O)C(C)(C)COP(=O)([O-])OP(=O)([O-])OC[C@H]1O[C@@H](N2C=NC3=C2N=CN=C3N)[C@H](O)[C@@H]1OP(=O)([O-])[O-]

The same reaction in each source database:
- BiGG KAT19 (Acetyl CoA C acyltransferase 3 oxo 6 acetylthiohexanoyl CoA): Acetyl-CoA + 4 Acetylthiobutanoyl CoA = Coenzyme A + 3 Oxo 6 acetylthiohexanoyl CoA
